Organism: Homo sapiens

Regulation collected from pathway and interaction resources:
NAMPT (Nicotinamide phosphoribosyltransferase) acts on [this gene product] [CellTalkDB, SPIKE; PMID 32103204, 18486613]
ADO (2-aminoethanethiol dioxygenase) acts on [this gene product] [Cellinker; PMID 23994158]
ARNT+EPAS1 complex acts on [this gene product] [SPIKE; PMID 19541651]
ENTPD1 (Ectonucleoside triphosphate diphosphohydrolase 1) acts on [this gene product] [CellChatDB, CellPhoneDB, Cellinker; PMID 21677139]
NT5E+SLC29A1 complex acts on [this gene product] [CellChatDB, CellPhoneDB; PMID 32514148]
NT5E+SLC29A2 complex acts on [this gene product] [CellChatDB, CellPhoneDB; PMID 32514148]
NT5E+SLC29A3 complex acts on [this gene product] [CellChatDB, CellPhoneDB; PMID 32514148]
NT5E+SLC29A4 complex acts on [this gene product] [CellChatDB, CellPhoneDB; PMID 32514148]
Signalling regulators without a cited paper, each activates [this gene product]: ARNT, EPAS1 [Wang]
EPAS1 (Endothelial PAS domain-containing protein 1) induces transcription of [this gene product] [DoRothEA-A, PAZAR, TFe, DoRothEA confidence A; PMID 19541651]
NFKB1 (Nuclear factor NF-kappa-B p105 subunit) induces transcription of [this gene product] [HOCOMOCO, TRRUST, DoRothEA confidence C; PMID 17082635]
RELA (Transcription factor p65) induces transcription of [this gene product] [PAZAR, TRRUST, DoRothEA confidence D; PMID 17082635]
YY1 (Transcriptional repressor protein YY1) induces transcription of [this gene product] [ExTRI, NTNU.Curated, TRRUST, DoRothEA confidence D; PMID 20666933]
ZNF148 (Zinc finger protein 148) induces transcription of [this gene product] [NTNU.Curated, TRRUST, DoRothEA confidence D; PMID 20666933]
60961 acts on [this gene product] [Guide2Pharma; PMID 14662005, 15822182, 7746802]
Binding partners, no direction known: ACTN1 [HPRD, SPIKE; PMID 12837758, 16713569]; ACTN2 [HPRD, SPIKE; PMID 12837758, 16713569]; ACTN3 [HPRD, SPIKE; PMID 12837758]; ACTN4 [HPRD, SPIKE; PMID 12837758, 16713569]; ADA [HPRD, SPIKE; PMID 11125033, 16189514]; [this gene product] [BioGRID, HINT, HPRD, IntAct, Lit-BM-17; PMID 12837758, 12804599, 18675812, 19013155, 25762024, 27462812, 29568380, 36894319]; CNR1 [HINT, IntAct; PMID 17356572, 23296780, 28102227]; CYTH2 [HPRD, IntAct, Lit-BM-17; PMID 16027149]; DRD2 [HINT, HPRD, IntAct, Lit-BM-17; PMID 12804599, 19632986, 23296780, 29568380, 34361094]; NECAB2 [HINT, IntAct, Lit-BM-17; PMID 17689978, 19694902]

Intercellular roles and location: adhesion, cell adhesion, cell surface, extracellular, intracellular, plasma membrane, plasma membrane transmembrane, receptor, transmembrane

Target: ADORA2A
Identifier: P29274
Protein name: Adenosine receptor A2a